Pathway figure: Glutathione peroxidase activity pathway which was significantly altered in the liver of female LMB, obtained from GSEA, featuring GO terms
Paper: Dietary exposure of 17-alpha ethinylestradiol modulates physiological endpoints and gene signaling pathways in female largemouth bass (Micropterus salmoides). Reyna-Cristina Colli-Dula, et al. Aquat Toxicol. ;156:148-160. PMC4252624, Figure 5
Candidate Homo sapiens genes, from OCR of the figure and alias matching: GPX4, ALOX5, GPX3, TXN, CASP3, CAT, GPX7, GPX1, GSTT1, MGST3, GSTK1, BAX, IL6, PRDX6, GPX2, AKT1

Caption: Glutathione peroxidase activity pathway which was significantly altered in the liver of female LMB, obtained from GSEA, featuring GO terms. Blue color indicates down-regulation, and red indicates up regulation of gene expression; color intensity indicates the degree of response, grey indicates the potential processes likely affected, and purple represents potential diseases associated with gene changes. The abbreviations of the genes are listed in the abbreviations list.
